MNXR133398: alcohol dehydrogenase

Reaction: NADH + H(+) + but-3-en-2-one = crotyl alcohol + NAD(+)
Mass and charge balanced.
Compounds:
- NADH (MNXM10; chebi:57945), C21H27N7O14P2, charge -2, SMILES NC(=O)C1=CN([C@@H]2O[C@H](COP(=O)([O-])OP(=O)([O-])OC[C@H]3O[C@@H](N4C=NC5=C4N=CN=C5N)[C@H](O)[C@@H]3O)[C@@H](O)[C@H]2O)C=CC1
- H(+) (MNXM1; mnx:PROTON), H, charge 1, SMILES [H+]
- but-3-en-2-one (MNXM7139; chebi:48058), C4H6O, charge 0, SMILES C=CC(C)=O
- crotyl alcohol (MNXM1106170; chebi:62891), C4H8O, charge 0, SMILES CC=CCO
- NAD(+) (MNXM8; chebi:57540), C21H26N7O14P2, charge -1, SMILES NC(=O)C1=CC=C[N+]([C@@H]2O[C@H](COP(=O)([O-])OP(=O)([O-])OC[C@H]3O[C@@H](N4C=NC5=C4N=CN=C5N)[C@H](O)[C@@H]3O)[C@@H](O)[C@H]2O)=C1
EC numbers: 1.1.1.1 (alcohol dehydrogenase)

The same reaction in each source database:
- SABIO-RK 7636: NAD+ + 2-Buten-1-ol = NADH + H+ + 2-Butenal
